Published model iMA945: Reactions with no subsystem
Organism: an organism that the file does not name
50 reactions.

reaction | equation | compartment | EC | gene rule | PMID
AMPEPAD: aminopeptidase (ala-asp) | LalaLasp + h2o => ala-L + asp-L | cytoplasm | - | - | -
ST_biomass_core: Biomass | 0.000223 10fthf [cytoplasm] + 0.000223 2ohph [cytoplasm] + 0.5137 ala-L [cytoplasm] + 0.000223 amet [cytoplasm] + 0.2958 arg-L [cytoplasm] + 0.2411 asn-L [cytoplasm] + 0.2411 asp-L [cytoplasm] + 59.984 atp [cytoplasm] + 0.004737 ca2 [cytoplasm] + 0.004737 cl [cytoplasm] + 0.000576 coa [cytoplasm] + 0.003158 cobalt2 [cytoplasm] + 0.1335 ctp [cytoplasm] + 0.003158 cu2 [cytoplasm] + 0.09158 cys-L [cytoplasm] + 0.02617 datp [cytoplasm] + 0.02702 dctp [cytoplasm] + 0.02702 dgtp [cytoplasm] + 0.02617 dttp [cytoplasm] + 0.000223 fad [cytoplasm] + 0.007106 fe2 [cytoplasm] + 0.007106 fe3 [cytoplasm] + 0.2632 gln-L [cytoplasm] + 0.2632 glu-L [cytoplasm] + 0.6126 gly [cytoplasm] + 0.2151 gtp [cytoplasm] + 54.462 h2o [cytoplasm] + 0.09474 his-L [cytoplasm] + 0.2905 ile-L [cytoplasm] + 0.1776 k [cytoplasm] + 0.01945 kdo2lipid4 [extracellular] + 0.4505 leu-L [cytoplasm] + 0.3432 lys-L [cytoplasm] + 0.1537 met-L [cytoplasm] + 0.007895 mg2 [cytoplasm] + 0.000223 mlthf [cytoplasm] + 0.003158 mn2 [cytoplasm] + 0.003158 mobd [cytoplasm] + 0.01389 murein5px4p [periplasm] + 0.001831 nad [cytoplasm] + 0.000447 nadp [cytoplasm] + 0.011843 nh4 [cytoplasm] + 0.02233 pe160 [cytoplasm] + 0.04148 pe160 [periplasm] + 0.02632 pe161 [cytoplasm] + 0.04889 pe161 [periplasm] + 0.1759 phe-L [cytoplasm] + 0.000223 pheme [cytoplasm] + 0.2211 pro-L [cytoplasm] + 0.000223 pydx5p [cytoplasm] + 0.000223 ribflv [cytoplasm] + 0.2158 ser-L [cytoplasm] + 0.000223 sheme [cytoplasm] + 0.003948 so4 [cytoplasm] + 0.000223 thf [cytoplasm] + 0.000223 thmpp [cytoplasm] + 0.2537 thr-L [cytoplasm] + 0.05684 trp-L [cytoplasm] + 0.1379 tyr-L [cytoplasm] + 5.5e-05 udcpdp [cytoplasm] + 0.1441 utp [cytoplasm] + 0.4232 val-L [cytoplasm] + 0.003158 zn2 [cytoplasm] => 59.81 adp [cytoplasm] + 59.81 h [cytoplasm] + 59.806 pi [cytoplasm] + 0.7739 ppi [cytoplasm] | several | - | - | -
VPAMT: Valine-pyruvate aminotransferase | 3mob + ala-L => pyr + val-L | cytoplasm | - | - | -
MCPSTr: 3-mercaptopyruvate sulfurtransferase | cyan + mercppyr <=> h + pyr + tcynt | cytoplasm | - | - | -
ASPRM: aspartate racemase | asp-D <=> asp-L | cytoplasm | - | - | -
AMPEPAE: aminopeptidase (ala-glu) | LalaLglu + h2o => ala-L + glu-L | cytoplasm | - | - | -
AMPEPAG: aminopeptidase (ala-gly) | Lalagly + h2o => ala-L + gly | cytoplasm | - | - | -
AMPEPAH: aminopeptidase (ala-his) | LalaLhis + h2o => ala-L + his-L | cytoplasm | - | - | -
AMPEPAL: aminopeptidase (ala-leu) | LalaLleu + h2o => ala-L + leu-L | cytoplasm | - | - | -
AMPEPAQ: aminopeptidase (ala-gln) | LalaLgln + h2o => ala-L + gln-L | cytoplasm | - | - | -
ADCOBHEXS: adenosylcobyric acid synthase | adcobdam + 4 atp + 4 gln-L + 4 h2o => adcobhex + 4 adp + 4 glu-L + 4 h + 4 pi | cytoplasm | - | - | -
ADCOBAPS: adenosylcobinamide-phosphate synthase | 1ap2olp + adcobhex + atp => adcobap + adp + h + pi | cytoplasm | - | - | -
CBIA: Cobyrinic acid A,C-diamide synthase | 2 atp + cobrnt + 2 gln-L + 2 h2o => 2 adp + co2dam + 2 glu-L + 2 h + 2 pi | cytoplasm | - | - | -
CO2DAMR: cob(II)yrinic acid a,c-diamide reductase | 2 co2dam + nadh => 2 co1dam + h + nad | cytoplasm | - | - | -
AMPEPAT: aminopeptidase (ala-thr) | LalaLthr + h2o => ala-L + thr-L | cytoplasm | - | - | -
AMPEPGE: aminopeptidase (gly-glu) | glyLglu + h2o => glu-L + gly | cytoplasm | - | - | -
AMPEPGM: aminopeptidase (gly-met) | glyLmet + h2o => gly + met-L | cytoplasm | - | - | -
AMPEPGN: aminopeptidase (gly-asn) | glyLasn + h2o => asn-L + gly | cytoplasm | - | - | -
AMPEPGQ: aminopeptidase (gly-gln) | glyLgln + h2o => gln-L + gly | cytoplasm | - | - | -
AMPEPMA: aminopeptidase (met-ala) | LmetLala + h2o => ala-L + met-L | cytoplasm | - | - | -
BG(CELLB): beta-glucosidase (cellobiose) | cellb + h2o => 2 glc-D | extracellular | - | - | -
DSBCGT: DsbC:glutathione thiotransferase | dsbcox + 2 gthrd => dsbcrd + gthox | periplasm | - | - | -
DSBDR: DsbD reductase | dsbdox + trdrd => dsbdrd + trdox | cytoplasm | - | - | -
DSBGGT: DsbG:glutathione thiotransferase | dsbgox + 2 gthrd => dsbgrd + gthox | periplasm | - | - | -
FLDR: flavodoxin reductase (NADPH) | fldox + h + nadph => fldrd + nadp | cytoplasm | 1.19.1.1, 1.19.1. | - | -
GRXR: glutaredoxin reductase | grxox + 2 gthrd => grxrd + gthox | cytoplasm | 1.8.4.2 | - | -
KAT2: 3-ketoacyl-CoA thiolase | 3ohcoa + coa => accoa + btcoa | cytoplasm | - | - | -
KAT3: 3-ketoacyl-CoA thiolase | 3oocoa + coa => accoa + hxcoa | cytoplasm | - | - | -
KAT4: 3-ketoacyl-CoA thiolase | 3odcoa + coa => accoa + occoa | cytoplasm | - | - | -
KAT5: 3-ketoacyl-CoA thiolase | 3oddcoa + coa => accoa + dcacoa | cytoplasm | - | - | -
KAT6: 3-ketoacyl-CoA thiolase | 3otdcoa + coa => accoa + ddcacoa | cytoplasm | - | - | -
KAT7: 3-ketoacyl-CoA thiolase | 3ohdcoa + coa => accoa + tdcoa | cytoplasm | - | - | -
KAT8: 3-ketoacyl-CoA thiolase | 3oodcoa + coa => accoa + pmtcoa | cytoplasm | - | - | -
L__LACD2: L-Lactate dehydrogenase (ubiquinone) | lac-L + q8 => pyr + q8h2 | cytoplasm | - | - | -
L__LACD3: L-Lactate dehydrogenase (menaquinone) | lac-L + mqn8 => mql8 + pyr | cytoplasm | - | - | -
ODECOAI: Octadecenoyl-coa cis-trans isomerization | odecoa => od2coa | cytoplasm | - | - | -
PRE2COC: Sirohydrochlorin cobaltochelatase | cobalt2 + shcl => copre2 + 2 h | cytoplasm | - | - | -
COPREC2MT: Cobalt-factor II C(20)-methyltransferase | amet + copre2 => ahcys + copre3 + h | cytoplasm | - | - | -
COPREC3MT: Precorrin-3B C(17)-methyltransferase | amet + copre3 + h => ahcys + copre4 | cytoplasm | - | - | -
COPREC4MT: Precorrin-4 C(11)-methyltransferase | amet + copre4 => ahcys + copre5 + h | cytoplasm | - | - | -
COPREC5AHy: Cobalt-precorrin5A hydrolase | copre5 + h2o => acald + copre5b + h | cytoplasm | - | - | -
COPRECT: cobalt-precorrin-6A synthase | amet + copre5b => ahcys + copre6 | cytoplasm | - | - | -
COPREC6R: Precorrin-6A reductase | copre6 + h + nadph => codhpre6 + nadp | cytoplasm | - | - | -
COPREC6MT: cobalt-precorrin-6Y C(5)-methyltransferase | amet + codhpre6 => ahcys + copre7 + h | cytoplasm | - | - | -
COPREC7MT: cobalt-precorrin-6Y C(15)-methyltransferase [decarboxylating] | amet + copre7 => ahcys + co2 + copre8 | cytoplasm | - | - | -
COPRECI: Cobalt-precorrin-8X methylmutase | copre8 => cobrnt | cytoplasm | - | - | -
R05659: 2,4,6/3,5-Pentahydroxycyclohexanone dehydratase | 2ins => C06891 + h2o | cytoplasm | - | - | -
R08504: 3D-(3,5/4)-Trihydroxycyclohexane-1,2-dione hydrolase | C06891 + h2o => C16737 | cytoplasm | - | - | -
SPODMpp: superoxide dismutase | 2 h + 2 o2s => h2o2 + o2 | periplasm | 1.15.1.1 | - | -
TDECOAI: tetradecenoyl-coa cis-trans isomerization | tdecoa => td2coa | cytoplasm | - | - | -